5-Fluorouridine (cpd16437) in ModelSEED biochemistry

formula C9H11FN2O6, charge 0, mass 262.0; SMILES O=c1[nH]c(=O)n([C@@H]2O[C@H](CO)[C@@H](O)[C@H]2O)cc1F; InChIKey FHIDNBAQOFJWCA-UAKXSSHOSA-N

Synonyms: 5-Fluoro-uridine; 5-Fluorouracil 1beta-D-ribofuranoside

KEGG C16633; MetaCyc CPD0-2367; ChEBI 40154

Formed in:
- Ribose 1-phosphate + 5-FU <=> Phosphate + 5-Fluorouridine (rxn11757, EC 2.4.2.3)
- H2O + 5-Fluorouridine monophosphate => Phosphate + 5-Fluorouridine (rxn60007)
Consumed in:
- ATP + 5-Fluorouridine <=> ADP + H+ + 5-Fluorouridine monophosphate (rxn11760, EC 2.7.1.48)